MNXR206928: reaction in the MetaNetX namespace

Reaction: PMF [side 1] + sulfasalazine [side 1] = PMF [side 2] + sulfasalazine [side 2]
Mass and charge balanced. Transport between compartments.
Compounds:
- PMF (MNXM01; mnx:PMF), H, charge 1, SMILES [H+]
- sulfasalazine (MNXM1108496; chebi:9334), C18H14N4O5S, charge 0, SMILES O=C(O)C1=C(O)C=CC(/N=N/C2=CC=C(S(=O)(=O)NC3=CC=CC=N3)C=C2)=C1

The same reaction in each source database:
- VMH SSZt2r: h [extracellular] + Sulfasalazine [extracellular] => h [cytosol] + Sulfasalazine [cytosol]
- VMH SSZt2rpp: h [periplasm] + Sulfasalazine [periplasm] => h [cytosol] + Sulfasalazine [cytosol]
